[NiFe] hydrogenase maturation in Rhizobium leguminosarum bv. viciae

Class: Protein modification

Member: Hydrogenase maturation factor HypC, gene hypC, UniProt P28157
  Function: Involved in the maturation of [NiFe] hydrogenases. Involved in the biosynthesis of the Fe(CN)(2)CO cofactor.
  Evidence for the pathway: by similarity
Member: Hydrogenase maturation factor HypD, gene hypD, UniProt P40598
  Cofactors: [4Fe-4S] cluster
  Function: Involved in the maturation of [NiFe] hydrogenases. Involved in the biosynthesis of the Fe(CN)(2)CO cofactor.
  Evidence for the pathway: by similarity
Member: Carbamoyl dehydratase HypE, gene hypE, UniProt P40599, EC 4.2.1.-
  C-terminal S-carboxamide-L-cysteinyl-[HypE protein] + ATP = C-terminal S-cyanate-L-cysteinyl-[HypE protein] + ADP + phosphate + H(+) [RHEA:55644]
  Evidence for the pathway: by similarity
Member: Carbamoyltransferase HypF, gene hypF, UniProt P28156, EC 6.2.-.-
  C-terminal L-cysteinyl-[HypE protein] + carbamoyl phosphate + ATP + H2O = C-terminal S-carboxamide-L-cysteinyl-[HypE protein] + AMP + phosphate + diphosphate + H(+) [RHEA:55636]
  Function: Involved in the maturation of [NiFe] hydrogenases. Along with HypE, it catalyzes the synthesis of the CN ligands of the active site iron of [NiFe]-hydrogenases. HypF functions as a carbamoyl transferase using carbamoylphosphate as a substrate and transferring the carboxamido moiety in an ATP-dependent reaction to the thiolate of the C-terminal cysteine of HypE yielding a protein-S-carboxamide.
  Evidence for the pathway: by similarity
